MNXR186417: reaction in the MetaNetX namespace

Reaction: (9Z)-octadecenoate (MNXM1364393) + A-LIPID-HYDROPEROXIDE (MNXM730052) = (9S,10R)-epoxy-octadecanoate (MNXM1369149) + Alcohol (MNXM730847)
Not balanced or not checked.

The same reaction in each source database:
- ModelSEED rxn45647: Oleate + A-LIPID-HYDROPEROXIDE = Alcohol + cis-9,10-Epoxystearic acid
